Reaction: Caldesmon + Caltropin(Ca2+) <-> Caldesmon-caltropin(Ca2+) complex (SABIO-RK)

Gallus gallus: enzyme, CALD1 (P12957). Source: Calcium-dependent regulation of caldesmon by an 11-kDa smooth muscle calcium-binding protein, caltropin (PMID 1445920).
  - Caldesmon + Caltropin(Ca2+) => Caldesmon-caltropin(Ca2+) complex; tissue gizzard smooth muscle